Anti-Bacterial Agents
Ovis aries, Comparative Toxicogenomics Database, MeSH D000900

Effects on cell and tissue processes:
- Anti-Bacterial Agents results in decreased carbonate dehydratase activity, in Blood (PMID 28960668)
